Status epilepticus
Key event 1788, AOP-Wiki

Level of organisation: Individual
Component: process secondary generalized seizure (NBO:0000703), object brain (UBERON:0000955), action occurrence
Upstream events: Overactivation, NMDARs
Downstream events: Increased, glutamate; Increased, Intracellular Calcium overload
Taxa (evidence): rat (moderate), guinea pig (moderate)
Life stages: Adult (moderate)
Sex: Unspecific (moderate)

Part of:
- Acetylcholinesterase Inhibition Leading to Neurodegeneration (AOP 281, as key event)

How it works:
Focal seizures occur when a small group of neurons start synchronized neural signaling (See KE Occurrence, Focal Seizure). Once started, focal seizures can spread to the entire brain through various axonal pathways. GABA-ergic interneurons help inhibit seizure spread from the seizure focus forming an inhibitory region. If the activity in the focus is intense enough that inhibitory region breaks down and the seizure spreads (Kandel et al., 2013). Once the epileptiform activity has expanded to other areas in the brain, i.e., once both hemispheres of the brain are involved for approximately 5 minutes, the focal seizure has been secondarily generalized (status epilepticus) (Lowenstein and Alldredge, 1998).
Acetylcholinesterase inhibition induced seizure
In the case of acetylcholinesterase inhibition, status epilepticus has been seen to be regulated through NMDAR activation and increasing intracellular Ca2+, which is distinct from the initial focal seizure through mAChRs (Acon-Chen et al., 2016). Anticholinergic drugs (atropine, 2-PAM…) are ineffective if administrated after seizure generalization, whereas NMDAR antagonists (memantine, MK-801…) can still be effective 35 minutes after exposure (Lallement et al., 1999; McDonough and Shih, 1997).

How it is measured or detected:
See KE Occurrence, Focal Seizure.

Taxonomic applicability:
See KE Occurrence, Focal Seizure.

References:
Acon-Chen, C., J. A. Koenig, G. R. Smith, A. R. Truitt, T. P. Thomas and T. M. Shih (2016), "Evaluation of acetylcholine, seizure activity and neuropathology following high-dose nerve agent exposure and delayed neuroprotective treatment drugs in freely moving rats”, Toxicology Mechanisms and Methods 26(5): 378-388. DOI: 10.1080/15376516.2016.1197992.
Kandel, E., J. Schwartz, T. Jessell, S. Siegelbaum and A. J. Hudspeth (2013), “Seizures and Epilepsy”, in Principles of Neural Science, Fifth Edition, Blacklick, United States, McGraw-Hill Publishing: 1116-1139.
Lallement, G., D. Clarencon, M. Galonnier, D. Baubichon, M. F. Burckhart and M. Peoc'h (1999), "Acute soman poisoning in primates neither pretreated nor receiving immediate therapy: value of gacyclidine (GK-11) in delayed medical support”, Arch Toxicol 73(2): 115-122. DOI: 10.1007/s002040050595.
Lowenstein, D. H. and B. K. Alldredge (1998), "Status Epilepticus”, New England Journal of Medicine 338(14): 970-976. DOI: 10.1056/nejm199804023381407.
McDonough, J. H., Jr. and T. M. Shih (1997), "Neuropharmacological mechanisms of nerve agent-induced seizure and neuropathology”, Neurosci Biobehav Rev 21(5): 559-579.